Pathway: glycogen biosynthesis
Organism: Streptomyces avermitilis (strain ATCC 31267 / DSM 46492 / JCM 5070 / NBRC 14893 / NCIMB 12804 / NRRL 8165 / MA-4680)

Class: Glycan biosynthesis

Member: 1,4-alpha-glucan branching enzyme GlgB 1, gene glgB1 (SAV_2805), UniProt Q82JF0, EC 2.4.1.18
  Transfers a segment of a (1->4)-alpha-D-glucan chain to a primary hydroxy group in a similar glucan chain.
  Function: Catalyzes the formation of the alpha-1,6-glucosidic linkages in glycogen by scission of a 1,4-alpha-linked oligosaccharide from growing alpha-1,4-glucan chains and the subsequent attachment of the oligosaccharide to the alpha-1,6 position.
  Evidence for the pathway: by sequence model
Member: 1,4-alpha-glucan branching enzyme GlgB 2, gene glgB2 (SAV_7399), UniProt Q825Q8, EC 2.4.1.18
  Transfers a segment of a (1->4)-alpha-D-glucan chain to a primary hydroxy group in a similar glucan chain.
  Function: Catalyzes the formation of the alpha-1,6-glucosidic linkages in glycogen by scission of a 1,4-alpha-linked oligosaccharide from growing alpha-1,4-glucan chains and the subsequent attachment of the oligosaccharide to the alpha-1,6 position.
  Evidence for the pathway: by sequence model
Member: Glucose-1-phosphate adenylyltransferase, gene glgC (SAV_7254), UniProt Q826D9, EC 2.7.7.27
  alpha-D-glucose 1-phosphate + ATP + H(+) = ADP-alpha-D-glucose + diphosphate [RHEA:12120]
  Function: Involved in the biosynthesis of ADP-glucose, a building block required for the elongation reactions to produce glycogen. Catalyzes the reaction between ATP and alpha-D-glucose 1-phosphate (G1P) to produce pyrophosphate and ADP-Glc.
  Evidence for the pathway: by sequence model
